Reaction: sn-glycerol 3-phosphate:ubiquinone oxidoreductase
KEGG reaction R08657

[Equation]
sn-Glycerol 3-phosphate + Ubiquinone <=> Glycerone phosphate + Ubiquinol

[Compounds]
* sn-Glycerol 3-phosphate (C00093, C3H9O6P)
* Glycerone phosphate (C00111, C3H7O6P)
* Ubiquinol (C00390, C14H20O4(C5H8)n)
* Ubiquinone (C00399, C14H18O4(C5H8)n)

[Substrate-product pairs]
* sn-Glycerol 3-phosphate / Glycerone phosphate (RC00029)
* Ubiquinol / Ubiquinone (RC00061)

[Enzymes]
* 1.1.99.6 D-lactate dehydrogenase (acceptor) (EC 1.1.5.3)

[Cross-references]
* RHEA: 28758
